# References for The ER Reticulon-containing Desmotubule Plasmodesmata (ERDP) Family (TC 2.B.127)

Tilsner, J. and V. Kriechbaumer. (2022). Reticulons 3 and 6 interact with viral movement proteins. Mol Plant Pathol 23: 1807-1814.